How alcohol affects insulin‐like growth factor‐1's influences on the onset of puberty: A critical review
How alcohol affects insulin‐like growth factor‐1's influences on the onset of puberty: A critical review. William L. Dees, et al. Alcohol Clin Exp Res. 2021 Nov;45(11):2196-2206. PMC8642280, F4

Schematic drawing showing the effects of insulin‐like growth factor‐1 (IGF‐1) and ALC on prepubertal kisspeptin (Kp) synthesis and release. (A) IGF‐1 activates the IGF‐1 receptor (IGF‐1R) / insulin receptor substrate‐1 (IRS‐1) complex, which subsequently initiates critical phosphorylation within the Akt‐mediated pathway to mammalian target of rapamycin (mTOR), hence resulting in increased Kp synthesis and release. (B) ALC blocks the activation of IGF‐1R/IRS‐1 complex by inhibiting the phosphorylation of IRS‐1 resulting in the inhibition of key downstream phosphorylation within the Akt pathway to mTOR, thus suppressing Kp synthesis and release. The detrimental effects of ALC on the IGF‐1/IRS‐1 complex and subsequent suppression of the Kp synthesis pathway are shown in red. Phosphorylated site, p; ras homologue enriched in brain, Rheb; tuberous sclerosis complex 2, TSC2. (With permission, © 2018 by, Hiney JK, Srivastava VK, Hartzoge NL, Vanden Anderson DN, Dees WL; Alcoholism: Clin Exp Res. published by John Wiley and Sons)

Text mining of the figure suggests these Homo sapiens genes: IRS1, IGF1, RHEB, TSC2, MTOR, RS1
Text mining of the figure suggests these Mus musculus genes: Irs1, Rheb, Tsc2, Mtor, tor, Rs1
